Pathway figure: Simplified representation of the PI3K signaling pathway
Paper: Genetically engineered mouse models of PI3K signaling in breast cancer. Sjoerd Klarenbeek, et al. Mol Oncol. 2013 Apr;7(2):146-164. PMC5528412, F1
Possible Homo sapiens genes, matched automatically to the figure's text: PI3, PTEN, INPP4B, PDK1, TSC2, RHEB

Caption: Simplified representation of the PI3K signaling pathway. Proteins that activate signaling are depicted in red; proteins that inhibit in green. Upon ligand binding to the receptor tyrosine kinase (RTK), PI3K is activated, leading to formation of PI(3,4,5)3. AKT is phosphorylated at threonine 308 (TP) by PDK1, and on serine 473 (SP) by mTORC2. Note that most kinases are activated by phosphorylation, whereas 4EBP1 is inactivated by phosphorylation.
